coagulin-L
Homo sapiens, Comparative Toxicogenomics Database, MeSH C000593591

Interactions in context:
- coagulin-L inhibits the reaction [Lipopolysaccharides results in increased expression of CCL11 protein] (PMID 27568862)
- coagulin-L inhibits the reaction [Lipopolysaccharides results in increased expression of CCL2 protein] (PMID 27568862)
- coagulin-L inhibits the reaction [Lipopolysaccharides results in increased expression of CCL3 protein] (PMID 27568862)
- coagulin-L inhibits the reaction [Lipopolysaccharides results in increased expression of CCL4 protein] (PMID 27568862)
- coagulin-L inhibits the reaction [Lipopolysaccharides results in increased expression of CCL5 protein] (PMID 27568862)
- coagulin-L inhibits the reaction [Lipopolysaccharides results in increased expression of CSF2 protein] (PMID 27568862)
- coagulin-L inhibits the reaction [Lipopolysaccharides results in increased expression of CXCL10 protein] (PMID 27568862)
- coagulin-L inhibits the reaction [Lipopolysaccharides results in increased expression of CXCL8 protein] (PMID 27568862)
- coagulin-L inhibits the reaction [Lipopolysaccharides results in increased expression of CXCL9 protein] (PMID 27568862)
- coagulin-L inhibits the reaction [Lipopolysaccharides results in increased expression of IFNG protein] (PMID 27568862)
- coagulin-L inhibits the reaction [Lipopolysaccharides results in increased expression of IL10 protein] (PMID 27568862)
- coagulin-L inhibits the reaction [Lipopolysaccharides results in increased expression of IL12B protein] (PMID 27568862)
- coagulin-L inhibits the reaction [Lipopolysaccharides results in increased expression of IL13 protein] (PMID 27568862)
- coagulin-L inhibits the reaction [Lipopolysaccharides results in increased expression of IL15 protein] (PMID 27568862)
- coagulin-L inhibits the reaction [Lipopolysaccharides results in increased expression of IL1B protein] (PMID 27568862)
- coagulin-L inhibits the reaction [Lipopolysaccharides results in increased secretion of IL1B protein] (PMID 27568862)
- coagulin-L inhibits the reaction [Lipopolysaccharides results in increased expression of IL1RN protein] (PMID 27568862)
- coagulin-L inhibits the reaction [Lipopolysaccharides results in increased expression of IL6 protein] (PMID 27568862)
- coagulin-L inhibits the reaction [Lipopolysaccharides results in increased secretion of IL6 protein] (PMID 27568862)
- coagulin-L inhibits the reaction [Lipopolysaccharides results in increased expression of IL7 protein] (PMID 27568862)
- coagulin-L inhibits the reaction [Lipopolysaccharides results in increased expression of TNF protein] (PMID 27568862)
- coagulin-L inhibits the reaction [Lipopolysaccharides results in increased secretion of TNF protein] (PMID 27568862)
